GOLGA5: pathway-derived functional interactions
Reactome functional interaction network. Organism: Homo sapiens.

- GOLGA5 is acted on by [activation] RAB33B.
- GOLGA5 is functionally linked, without direction, to [same complex, shared input] BET1L, COG1, COG2, COG3, COG4, COG5, COG6, COG7, COG8, CUX1, STX5, YKT6.
- GOLGA5 is functionally linked, without direction, to [same complex] GOLIM4, GOSR1.